CYP450 Epoxygenase Metabolites, Epoxyeicosatrienoic Acids, as Novel Anti-Inflammatory Mediators
CYP450 Epoxygenase Metabolites, Epoxyeicosatrienoic Acids, as Novel Anti-Inflammatory Mediators. Zeqi Shi, et al. Molecules. 2022 Jun;27(12):3873. PMC9230517, F7

The anti-inflammatory effects of EETs in neurological diseases. EETs alleviate neurological injury by activating PI3K/AKT signaling pathway, reducing microglia activation, neutrophils and T cell infiltration, and inhibiting MAPK signaling pathway.

Automatic matches of the figure's words to Homo sapiens gene names (unchecked): AKT1, AKT2, AKT3, PIK3CA, PIK3CB, PIK3CD, PIK3CG, PIK3R3, PIK3R4, PIK3R5, PIK3R6, PIK3R1, PIK3R2, MAPK1, MAPK3, MAPK11, MAPK12, MAPK13, MAPK14, MAPK8, MAPK9, MAPK10
